VIF-mediated inhibition of STING by PTPN6 (Human-HIV)
Organism: Homo sapiens, HIV-1 M:B_HXB2R
Type: Gene Ontology causal activity model
Gene products: FRK, IRF3, PTPN6, STING1, TBK1, vif

Activities in causal order:
1. protein tyrosine kinase activity, enabled by FRK [PMID 35723276]
   input: vif [PMID 34811497]
   occurs in: cytoplasm [PMID 7696183]
   directly positively regulates (+) step 2 (vif protein-macromolecule adaptor activity) [PMID 35723276]
2. protein-macromolecule adaptor activity, enabled by vif [PMID 34811497]
   input: STING1 [PMID 34811497]; PTPN6 [PMID 34811497]
   occurs in: host cell cytoplasm [PMID 8280477]
   part of: symbiont-mediated suppression of host cytoplasmic pattern recognition receptor signaling pathway [PMID 34811497]
   provides input for step 3 (PTPN6 protein tyrosine phosphatase activity) [PMID 34811497]
3. protein tyrosine phosphatase activity, enabled by PTPN6 [PMID 17562706]
   input: STING1 [PMID 34811497]
   occurs in: cytoplasm [PMID 10940933]
   part of: negative regulation of innate immune response [PMID 34811497]
   directly negatively regulates (-) step 4 (STING1 signaling adaptor activity) [PMID 17562706]
4. signaling adaptor activity, enabled by STING1 [PMID 25636800]
   input: TBK1 [PMID 25636800]; IRF3 [25636800]
   occurs in: Golgi membrane [PMID 29973723]
   part of: pattern recognition receptor signaling pathway [PMID 23910378]
   directly positively regulates (+) step 5 (TBK1 protein serine/threonine kinase activity) [PMID 25636800]
5. protein serine/threonine kinase activity, enabled by TBK1 [PMID 14703513]
   input: IRF3 [PMID 25636800]
   occurs in: cytoplasm [PMID 14703513]
   part of: cytoplasmic pattern recognition receptor signaling pathway [PMID 29441066]